EC 1.14.14.89: 4'-methoxyisoflavone 2'-hydroxylase

Reaction catalysed:
- formononetin + reduced [NADPH--hemoprotein reductase] + O2 = 2'-hydroxyformononetin + oxidized [NADPH--hemoprotein reductase] + H2O + H(+)
Other names: CYP81E1; CYP81E3; CYP81E7; isoflavone 2'-hydroxylase; isoflavone 2'-monooxygenase
Comments:
- A cytochrome P450 (heme-thiolate) protein.
- Acts on isoflavones with a 4'-methoxy group, such as formononetin and biochanin A.
- Involved in the biosynthesis of the pterocarpin phytoalexins medicarpin and maackiain.
- EC 1.14.14.90 is less specific and acts on other isoflavones as well as 4'-methoxyisoflavones.
- Formerly EC 1.14.13.53.
Class: Oxidoreductases (EC 1.-.-.-) > Acting on paired donors, with incorporation or reduction of molecular oxygen. The oxygen incorporated need not be derived from O2 (EC 1.14.-.-) > With reduced flavin or flavoprotein as one donor, and incorporation of one atom of oxygen (EC 1.14.14.-)
Rhea reactions: formononetin + reduced [NADPH--hemoprotein reductase] + O2 = 2'-hydroxyformononetin + oxidized [NADPH--hemoprotein reductase] + H2O + H(+) (RHEA:12388)
Cofactors recorded on its proteins: heme (1)

Swiss-Prot proteins (1 in 1 organisms):
- Medicago truncatula (Barrel medic) (Medicago tribuloides): CYP81E7 (Q6WNR0)
